hydroxyferroheme i (cpd35760) in ModelSEED biochemistry

formula C49H56FeN4O7, charge -2, mass 868.851; SMILES C=CC1=C(C)C2=[N+]3C1=Cc1c(C)c(CCC(=O)[O-])c4[n]1[Fe-2]31[n]3c(c(C)c([C@@H](O)CC/C=C(\C)CC/C=C(\C)CCC=C(C)C)c3=C2)=CC2=[N+]1C(=C4)C(CCC(=O)[O-])=C2C(O)O; InChIKey CTAHAJIUEXOQNA-JEZRNDINSA-L

Synonyms: Fe(II)-hydroxyheme i

MetaCyc CPD-19776; ChEBI 147292

Formed in:
- O2 + Donor-H2 + ferroheme i <=> H2O + Acceptor + hydroxyferroheme i (rxn45037)
- H2O + Sulfur-Acceptors + ferroheme i <=> 2 H+ + Donor-H2 + hydroxyferroheme i (rxn55458)
- H2O + Acceptor + ferroheme i <=> Donor-H2 + hydroxyferroheme i (rxn59136)
Consumed in:
- hydroxyferroheme i <=> H2O + ferroheme a (rxn44421)
- 2 H+ + hydroxyferroheme i <=> H2O + Fe(II)-heme a (rxn55459)